dynamin Vps1p mediates Atg9p transport to sites of autophagosome formation
Organism: Saccharomyces cerevisiae S288C
Type: Gene Ontology causal activity model

Activities:
1. GTPase activity, enabled by VPS1 [direct assay: PMID 8299420]
   occurs in: phagophore assembly site [PMID 37060997]
   part of: protein localization to phagophore assembly site (part of autophagosome assembly (part of autophagy); input ATG9) [PMID 37060997]

Gene products: ATG9, VPS1